Organism: Ixodes scapularis (Black-legged tick) (Deer tick)

Sub-pathway: L-methionine from S-methyl-5-thio-alpha-D-ribose 1-phosphate
Step 5 of 6: Acireductone dioxygenase, gene IscW_ISCW007295, UniProt B7PRF6, EC 1.13.11.54, 1.13.11.53
  1,2-dihydroxy-5-(methylsulfanyl)pent-1-en-3-one + O2 = 4-methylsulfanyl-2-oxobutanoate + formate + 2 H(+) [RHEA:24504]
  1,2-dihydroxy-5-(methylsulfanyl)pent-1-en-3-one + O2 = 3-(methylsulfanyl)propanoate + CO + formate + 2 H(+) [RHEA:14161]
  Cofactors: Fe(2+), Ni(2+)
  Location: Cytoplasm. Nucleus
  Evidence for the pathway: by sequence model

Pathway: L-methionine biosynthesis via salvage pathway (amino-acid biosynthesis) in Ixodes scapularis (Black-legged tick) (Deer tick).
